Organism: Homo sapiens

Complexes listed under this subunit:
- [this subunit] x2, TLR7 x2 [PDB; PDB:7cyn]

Subunit: UNC93B1